Caption: The AMPK signaling pathway is a master regulator of cellular energy homeostasis and metabolism AMPK is regulated by diverse mechanisms and stimuli that provide a variety of opportunities for pharmacological intervention. (A) Indirect Activation: Upstream AMPK activators. LKB1 and CaMKKβ principally regulate AMPK. Stimulation of these pathways upstream of AMPK can activate AMPK signaling indirectly. (B) Direct AMPK Activators. AMPK can be directly activated by a nucleotide analog (such as AMP and ZMP) binding to the regulatory subunit and inducing a conformational change that enhances AMPK phosphorylation. (C) Downstream AMPK signaling pathways. The AMPK pathway can also be activated by stimulation of downstream signaling partners. This can mimic and/or enhance the effects of AMPK activation in response to normal physiological stimuli. (D) Indirect inducers of metabolic stress. Many compounds and stimuli induce metabolic stress, which results in the release of Ca2+ ions, and fluctuation in the cellular AMP/ATP ratios. These metabolites play a profound role in regulation of AMPK activation and can significantly enhance AMPK signaling under these conditions. (E) miRNA modulation of AMPK pathway. The AMPK pathway is the target of multiple miRNAs, which regulate the expression of key regulators in the pathway. Changes in miRNA expression resulting from pharmacological intervention or changes in blood glucose levels can release the suppression on the system resulting in enhance AMPK expression and activation.
Paper: Lessons from Nature: Sources and Strategies for Developing AMPK Activators for Cancer Chemotherapeutics. Richard T. Arkwright, et al. Anticancer Agents Med Chem. ;15(5):657-671. PMC5580392, Fig. (1)
Pathway figure: Lessons from Nature: Sources and Strategies for Developing AMPK Activators for Cancer Chemotherapeutics
